Organisms with evidence: Panax ginseng, Arabidopsis thaliana, Botryococcus braunii BOT22, Rhodopseudomonas palustris BisB5, Saccharomyces cerevisiae, Homo sapiens, Panax notoginseng, Methylococcus capsulatus
Source: MetaCyc

Reactions in order:
1. 2 (2E,6E)-farnesyl diphosphate => presqualene diphosphate + diphosphate (EC 2.5.1.103)
   enzyme: farnesyl-diphosphate:farnesyl-diphosphate farnesyltransferase [Panax ginseng], encoded by PSS (O48666)
   enzyme: farnesyl-diphosphate:farnesyl-diphosphate farnesyltransferase [Arabidopsis thaliana], encoded by SQS2 (At4g34650), SQS1 (At4g34640); located in endoplasmic reticulum
   enzyme: squalene synthase [Botryococcus braunii], encoded by SS (Q9SDW9)
   enzyme: presqualene diphosphate synthase [Rhodopseudomonas palustris BisB5], encoded by hpnD (Q133E1)
   enzyme: farnesyl-diphosphate:farnesyl-diphosphate farnesyltransferase [Saccharomyces cerevisiae], encoded by ERG9 (YHR190W)
   enzyme: presqualene diphosphate synthase [Botryococcus braunii], encoded by SSL-1 (G0Y286)
   enzyme: farnesyl-diphosphate:farnesyl-diphosphate farnesyltransferase [Homo sapiens], encoded by FDFT1 (P37268); inhibited by zaragozic acid C (competitive); located in endoplasmic reticulum
2. presqualene diphosphate + NAD(P)H + H+ => squalene + NAD(P)+ + diphosphate (EC 2.5.1.21)
   enzyme: presqualene diphosphate:farnesyl-diphosphate farnesyltransferase [Arabidopsis thaliana], encoded by SQS1 (At4g34640), SQS2 (At4g34650); located in endoplasmic reticulum
   enzyme: presqualene diphosphate:farnesyl-diphosphate farnesyltransferase [Panax ginseng], encoded by PSS (O48666)
   enzyme: presqualene diphosphate:farnesyl-diphosphate farnesyltransferase [Saccharomyces cerevisiae], encoded by ERG9 (YHR190W)
   enzyme: presqualene diphosphate:farnesyl-diphosphate farnesyltransferase [Homo sapiens], encoded by FDFT1 (P37268); located in endoplasmic reticulum
3. squalene + oxygen + a reduced [NADPH-hemoprotein reductase] => (3S)-2,3-epoxy-2,3-dihydrosqualene + H2O + an oxidized [NADPH-hemoprotein reductase] (EC 1.14.14.17)
   enzyme: squalene,NADPH:oxygen oxidoreductase (2,3-epoxidizing) [Homo sapiens], encoded by SQLE (Q14534); cofactors: FAD; inhibited by tellurite (noncompetitive), selenite (noncompetitive); located in endoplasmic reticulum
   enzyme: squalene epoxidase [Panax notoginseng], encoded by SE (Q1PID4)
   enzyme: squalene monooxygenase [Methylococcus capsulatus], encoded by MCA2872 (Q603D5)
   enzyme: squalene,NADPH:oxygen oxidoreductase (2,3-epoxidizing) [Saccharomyces cerevisiae], encoded by ERG1 (YGR175C); cofactors: FAD, NADPH; inhibited by terbinafine
   enzyme: squalene monooxygenase [Arabidopsis thaliana], encoded by SQE1 (At1g58440)
   enzyme: squalene,hydrogen-donor:oxygen oxidoreductase (2,3-epoxidizing) [Saccharomyces cerevisiae], encoded by ERG1 (YGR175C); cofactors: FAD, NADPH; inhibited by terbinafine

Genes (13): PSS, SQS2, SS, hpnD, ERG9, SSL-1, FDFT1, SQS1, SQLE, SE, MCA2872, ERG1, SQE1

The pathway described above is: epoxysqualene biosynthesis

Identifier: PWY-5670
Pathway class: Fatty Acid and Lipid Biosynthesis; Triterpenoid Biosynthesis
Part of: superpathway of ergosterol biosynthesis I; phytosterol biosynthesis (plants); cholesterol biosynthesis I; cholesterol biosynthesis II (via 24,25-dihydrolanosterol); cholesterol biosynthesis III (via desmosterol); superpathway of cholesterol biosynthesis; superpathway of ergosterol biosynthesis II
Linked pathways: (2E,6E)-farnesyl diphosphate -> trans, trans-farnesyl diphosphate biosynthesis
Expected taxonomic range: Archaea; Planctomycetes; Pseudomonadota; Eukaryota
